OTC (Homo sapiens): relations recorded in Comparative Toxicogenomics Database
This database curates links between chemicals and genes. Its gene-to-gene pairs are inferred by rule, often only because both genes are linked to the same chemical, so the cited papers may not show a direct effect.

OTC has its expression controlled by PPARA [PMID 19710929].
OTC is affected by 17beta-estradiol [PMID 20106945]; 2,3,7,8-tetrachlorodibenzodioxine [PMID 26159488]; N-Nitrosopyrrolidine [PMID 32234424]; O-methyleugenol [PMID 32234424]; Rosiglitazone [PMID 25572481]; acetylsalicylic acid [PMID 8295421]; aflatoxin B1 [PMID 19770486, 20106945, 22100608, 27153756]; benzo[a]pyrene [PMID 19770486, 21871943, 27901495, 32234424]; cyclosporin A [PMID 19770486, 20106945, 23308384, 23830897, 25047351]; dicrotophos [PMID 28302478]; dioxygen [PMID 11161710]; endosulfan [PMID 26159488]; lactacystin [PMID 11161710]; paracetamol [PMID 8878780, 17522070, 29067470, 29246445]; paraquat [PMID 11161710]; perfluorononanoic acid [PMID 32588087]; perfluorooctane-1-sulfonic acid [PMID 21723365, 32588087]; perfluorooctanoic acid [PMID 19162173, 21723365, 32588087]; phenobarbital [PMID 19159669]; pirinixic acid [PMID 19710929]; sodium arsenite [PMID 29301061]; troglitazone [PMID 25572481]; valproic acid [PMID 29154799].